Reactions and enzymes of one metabolic pathway
1. UDP-alpha-D-glucose + luteolin = isoorientin + UDP + H+
   enzyme:  (EC 2.4.1.M79)
   note: natural substrates
   ids: MetaCyc RXN-9081
Gene names in square brackets are Swiss-Prot proteins with that EC number.

Pathway: isoorientin biosynthesis II (MetaCyc pathway; reactions matched in BKMS-react)